MerR regulon
Rhizobium sp. NGR234, RegPrecise 3

Biological process: Mercury resistance
Effector: Mercury ion, (Hg2+)
Regulator family: MerR
Regulator locus tag: NGR_c22280
Regulog: MerR - Rhizobiales
Regulator type: Transcription factor
Regulation mode: activator
Size: 1 genes in 1 operons
Method: comparative genomics reconstruction; positions are relative to the first gene's start codon

Regulated operons:
Operon grxC
  Site: ACTCCGTACCATGGTACGGAAC at -65 (score 6.4)
  grxC (NGR_c22270): Glutaredoxin
